RHEA:42752: 23S rRNA (pseudouridine(1915)-N(3))-methyltransferase (part 3 of 3)

Enzyme classification: EC 2.1.1.177, 23S rRNA (pseudouridine(1915)-N(3))-methyltransferase
Equation: pseudouridine(1915) in 23S rRNA + S-adenosyl-L-methionine = N(3)-methylpseudouridine(1915) in 23S rRNA + S-adenosyl-L-homocysteine + H(+)
Left side:
- pseudouridine(1915) in 23S rRNA: GENERIC:10221; reactive part psi-uridine residue (CHEBI:65314, position 1915)
- S-adenosyl-L-methionine [S-adenosyl-L-methionine zwitterion]: CHEBI:59789; formula C15H23N6O5S, charge 1; SMILES C[S+](CC[C@H]([NH3+])C(=O)[O-])C[C@H]1O[C@@H](n2cnc3c(N)ncnc32)[C@H](O)[C@@H]1O
Right side:
- N(3)-methylpseudouridine(1915) in 23S rRNA: GENERIC:10222; reactive part N(3)-methylpseudouridine 5'-phosphate residue (CHEBI:74486, position 1915)
- S-adenosyl-L-homocysteine [S-adenosyl-L-homocysteine zwitterion]: CHEBI:57856; formula C14H20N6O5S, charge 0; SMILES Nc1ncnc2c1ncn2[C@@H]1O[C@H](CSCC[C@H]([NH3+])C(=O)[O-])[C@@H](O)[C@H]1O
- H(+) [hydron]: CHEBI:15378; formula H, charge 1; SMILES [H+]
Reaction SMILES (left to right): *O[C@H]1[C@@H](O)[C@H](C2=CNC(=O)NC2=O)O[C@@H]1COP(*)(=O)[O-].C[S+](CC[C@H]([NH3+])C(=O)[O-])C[C@H]1O[C@@H](N2C=NC3=C2N=CN=C3N)[C@H](O)[C@@H]1O>>*O[C@H]1[C@@H](O)[C@H](C2=CNC(=O)N(C)C2=O)O[C@@H]1COP(*)(=O)[O-].NC1=NC=NC2=C1N=CN2[C@@H]1O[C@H](CSCC[C@H]([NH3+])C(=O)[O-])[C@@H](O)[C@H]1O.[H+]
Status: approved, chemically balanced.
Cross-references: EcoCyc RXN-11592; MetaCyc RXN-11592

- Pseudomonas aeruginosa (strain LESB58): rlmH, Ribosomal RNA large subunit methyltransferase H (B7V8A9; by sequence model)
- Pseudomonas aeruginosa (strain UCBPP-PA14): rlmH, Ribosomal RNA large subunit methyltransferase H (Q02SH1; by sequence model)
- Pseudomonas entomophila (strain DSM 28517 / CCUG 61470 / CECT 7985 / L48): rlmH, Ribosomal RNA large subunit methyltransferase H (Q1I4F3; by sequence model)
- Pseudomonas fluorescens (strain ATCC BAA-477 / NRRL B-23932 / Pf-5): rlmH, Ribosomal RNA large subunit methyltransferase H (Q4K5G2; by sequence model)
- Pseudomonas fluorescens (strain Pf0-1): rlmH, Ribosomal RNA large subunit methyltransferase H (Q3K696; by sequence model)
- Pseudomonas fluorescens (strain SBW25): rlmH, Ribosomal RNA large subunit methyltransferase H (C3K2M6; by sequence model)
- Pseudomonas paraeruginosa (strain DSM 24068 / PA7) (Pseudomonas aeruginosa (strain PA7)): rlmH, Ribosomal RNA large subunit methyltransferase H (A6V0A6; by sequence model)
- Pseudomonas putida (strain ATCC 47054 / DSM 6125 / CFBP 8728 / NCIMB 11950 / KT2440): rlmH, Ribosomal RNA large subunit methyltransferase H (Q88DL7; by sequence model)
- Pseudomonas putida (strain ATCC 700007 / DSM 6899 / JCM 31910 / BCRC 17059 / LMG 24140 / F1): rlmH, Ribosomal RNA large subunit methyltransferase H (A5W9J3; by sequence model)
- Pseudomonas putida (strain GB-1): rlmH, Ribosomal RNA large subunit methyltransferase H (B0KJY2; by sequence model)
- Pseudomonas putida (strain W619): rlmH, Ribosomal RNA large subunit methyltransferase H (B1J136; by sequence model)
- Pseudomonas savastanoi pv. phaseolicola (strain 1448A / Race 6) (Pseudomonas syringae pv. phaseolicola (strain 1448A / Race 6)): rlmH, Ribosomal RNA large subunit methyltransferase H (Q48DL7; by sequence model)
- Pseudomonas syringae pv. syringae (strain B728a): rlmH, Ribosomal RNA large subunit methyltransferase H (Q4ZN76; by sequence model)
- Pseudomonas syringae pv. tomato (strain ATCC BAA-871 / DC3000): rlmH, Ribosomal RNA large subunit methyltransferase H (Q87VV9; by sequence model)
- Pseudothermotoga lettingae (strain ATCC BAA-301 / DSM 14385 / NBRC 107922 / TMO) (Thermotoga lettingae): rlmH, Ribosomal RNA large subunit methyltransferase H (A8F6Q8; by sequence model)
- Psychrobacter arcticus (strain DSM 17307 / VKM B-2377 / 273-4): rlmH, Ribosomal RNA large subunit methyltransferase H (Q4FUQ0; by sequence model)
- Psychrobacter cryohalolentis (strain ATCC BAA-1226 / DSM 17306 / VKM B-2378 / K5): rlmH, Ribosomal RNA large subunit methyltransferase H (Q1QDN7; by sequence model)
- Psychrobacter sp. (strain PRwf-1): rlmH, Ribosomal RNA large subunit methyltransferase H (A5WGB3; by sequence model)
- Psychromonas ingrahamii (strain DSM 17664 / CCUG 51855 / 37): rlmH, Ribosomal RNA large subunit methyltransferase H (A1SU08; by sequence model)
- Ralstonia nicotianae (strain ATCC BAA-1114 / GMI1000) (Ralstonia solanacearum): rlmH, Ribosomal RNA large subunit methyltransferase H (Q8XXC0; by sequence model)
- Ralstonia pickettii (strain 12J): rlmH, Ribosomal RNA large subunit methyltransferase H (B2U8Z7; by sequence model)
- Rhizobium etli (strain ATCC 51251 / DSM 11541 / JCM 21823 / NBRC 15573 / CFN 42): rlmH, Ribosomal RNA large subunit methyltransferase H (Q2K2W7; by sequence model)
- Rhizobium etli (strain CIAT 652): rlmH, Ribosomal RNA large subunit methyltransferase H (B3PS03; by sequence model)
- Rhizobium johnstonii (strain DSM 114642 / LMG 32736 / 3841) (Rhizobium leguminosarum bv. viciae): rlmH, Ribosomal RNA large subunit methyltransferase H (Q1MA67; by sequence model)
- Rhizobium leguminosarum bv. trifolii (strain WSM2304): rlmH, Ribosomal RNA large subunit methyltransferase H (B5ZUF2; by sequence model)
- Rhizobium meliloti (strain 1021) (Ensifer meliloti) (Sinorhizobium meliloti): rlmH, Ribosomal RNA large subunit methyltransferase H (Q92LB0; by sequence model)
- Rhizobium rhizogenes (strain K84 / ATCC BAA-868) (Agrobacterium radiobacter): rlmH, Ribosomal RNA large subunit methyltransferase H (B9JES1; by sequence model)
- Rhizorhabdus wittichii (strain DSM 6014 / CCUG 31198 / JCM 15750 / NBRC 105917 / EY 4224 / RW1) (Sphingomonas wittichii): rlmH, Ribosomal RNA large subunit methyltransferase H (A5V9D8; by sequence model)
- Rhodopseudomonas palustris (strain ATCC BAA-98 / CGA009): rlmH, Ribosomal RNA large subunit methyltransferase H (Q6NDE1; by sequence model)
- Rhodopseudomonas palustris (strain BisA53): rlmH, Ribosomal RNA large subunit methyltransferase H (Q07V06; by sequence model)
- Rhodopseudomonas palustris (strain BisB18): rlmH, Ribosomal RNA large subunit methyltransferase H (Q21CZ7; by sequence model)
- Rhodopseudomonas palustris (strain BisB5): rlmH, Ribosomal RNA large subunit methyltransferase H (Q13DN3; by sequence model)
- Rhodopseudomonas palustris (strain HaA2): rlmH, Ribosomal RNA large subunit methyltransferase H (Q2J3J3; by sequence model)
- Rhodopseudomonas palustris (strain TIE-1): rlmH, Ribosomal RNA large subunit methyltransferase H (B3Q736; by sequence model)
- Rhodospirillum centenum (strain ATCC 51521 / SW): rlmH, Ribosomal RNA large subunit methyltransferase H (B6ITL1; by sequence model)
- Rhodospirillum rubrum (strain ATCC 11170 / ATH 1.1.1 / DSM 467 / LMG 4362 / NCIMB 8255 / S1): rlmH, Ribosomal RNA large subunit methyltransferase H (Q2RV09; by sequence model)
- Roseobacter denitrificans (strain ATCC 33942 / OCh 114) (Erythrobacter sp. (strain OCh 114)) (Roseobacter denitrificans): rlmH, Ribosomal RNA large subunit methyltransferase H (Q16CH2; by sequence model)
- Rubrobacter xylanophilus (strain DSM 9941 / JCM 11954 / NBRC 16129 / PRD-1): rlmH, Ribosomal RNA large subunit methyltransferase H (Q1AVF5; by sequence model)
- Ruegeria pomeroyi (strain ATCC 700808 / DSM 15171 / DSS-3) (Silicibacter pomeroyi): rlmH, Ribosomal RNA large subunit methyltransferase H (Q5LX20; by sequence model)
- Ruegeria sp. (strain TM1040) (Silicibacter sp.): rlmH, Ribosomal RNA large subunit methyltransferase H (Q1GDM9; by sequence model)
- Ruminiclostridium cellulolyticum (strain ATCC 35319 / DSM 5812 / JCM 6584 / H10) (Clostridium cellulolyticum): rlmH, Ribosomal RNA large subunit methyltransferase H (B8I1P0; by sequence model)
- Saccharophagus degradans (strain 2-40 / ATCC 43961 / DSM 17024): rlmH, Ribosomal RNA large subunit methyltransferase H (Q21FD2; by sequence model)
- Salmonella agona (strain SL483): rlmH, Ribosomal RNA large subunit methyltransferase H (B5EZ81; by sequence model)
- Salmonella arizonae (strain ATCC BAA-731 / CDC346-86 / RSK2980): rlmH, Ribosomal RNA large subunit methyltransferase H (A9MKD5; by sequence model)
- Salmonella choleraesuis (strain SC-B67): rlmH, Ribosomal RNA large subunit methyltransferase H (Q57RT4; by sequence model)
- Salmonella dublin (strain CT_02021853): rlmH, Ribosomal RNA large subunit methyltransferase H (B5FMN7; by sequence model)
- Salmonella enteritidis PT4 (strain P125109): rlmH, Ribosomal RNA large subunit methyltransferase H (B5QVP2; by sequence model)
- Salmonella gallinarum (strain 287/91 / NCTC 13346): rlmH, Ribosomal RNA large subunit methyltransferase H (B5R7Y9; by sequence model)
- Salmonella heidelberg (strain SL476): rlmH, Ribosomal RNA large subunit methyltransferase H (B4TB44; by sequence model)
- Salmonella newport (strain SL254): rlmH, Ribosomal RNA large subunit methyltransferase H (B4SYJ9; by sequence model)
- Salmonella paratyphi A (strain AKU_12601): rlmH, Ribosomal RNA large subunit methyltransferase H (B5BCF3; by sequence model)
- Salmonella paratyphi A (strain ATCC 9150 / SARB42): rlmH, Ribosomal RNA large subunit methyltransferase H (Q5PM81; by sequence model)
- Salmonella paratyphi B (strain ATCC BAA-1250 / SPB7): rlmH, Ribosomal RNA large subunit methyltransferase H (A9MUL2; by sequence model)
- Salmonella paratyphi C (strain RKS4594): rlmH, Ribosomal RNA large subunit methyltransferase H (C0PW71; by sequence model)
- Salmonella schwarzengrund (strain CVM19633): rlmH, Ribosomal RNA large subunit methyltransferase H (B4TPW8; by sequence model)
- Salmonella typhi: rlmH, Ribosomal RNA large subunit methyltransferase H (P67521; by sequence model)
- Salmonella typhimurium (strain LT2 / SGSC1412 / ATCC 700720): rlmH, Ribosomal RNA large subunit methyltransferase H (P67520; by sequence model)
- Serratia proteamaculans (strain 568): rlmH, Ribosomal RNA large subunit methyltransferase H (A8GB16; by sequence model)
- Shewanella amazonensis (strain ATCC BAA-1098 / SB2B): rlmH, Ribosomal RNA large subunit methyltransferase H (A1S8T3; by sequence model)
- Shewanella baltica (strain OS155 / ATCC BAA-1091): rlmH, Ribosomal RNA large subunit methyltransferase H (A3D7P1; by sequence model)
- Shewanella baltica (strain OS185): rlmH, Ribosomal RNA large subunit methyltransferase H (A6WRK4; by sequence model)
- Shewanella baltica (strain OS195): rlmH, Ribosomal RNA large subunit methyltransferase H (A9L006; by sequence model)
- Shewanella baltica (strain OS223): rlmH, Ribosomal RNA large subunit methyltransferase H (B8E4X2; by sequence model)
- Shewanella denitrificans (strain OS217 / ATCC BAA-1090 / DSM 15013): rlmH, Ribosomal RNA large subunit methyltransferase H (Q12QY2; by sequence model)
- Shewanella frigidimarina (strain NCIMB 400): rlmH, Ribosomal RNA large subunit methyltransferase H (Q087K7; by sequence model)
- Shewanella halifaxensis (strain HAW-EB4): rlmH, Ribosomal RNA large subunit methyltransferase H (B0TR49; by sequence model)
- Shewanella loihica (strain ATCC BAA-1088 / PV-4): rlmH, Ribosomal RNA large subunit methyltransferase H (A3QH52; by sequence model)
- Shewanella oneidensis (strain ATCC 700550 / JCM 31522 / CIP 106686 / LMG 19005 / NCIMB 14063 / MR-1): rlmH, Ribosomal RNA large subunit methyltransferase H (Q8EHP8; by sequence model)
- Shewanella pealeana (strain ATCC 700345 / ANG-SQ1): rlmH, Ribosomal RNA large subunit methyltransferase H (A8H7C7; by sequence model)
- Shewanella piezotolerans (strain WP3 / JCM 13877): rlmH, Ribosomal RNA large subunit methyltransferase H (B8CSG9; by sequence model)
- Shewanella putrefaciens (strain CN-32 / ATCC BAA-453): rlmH, Ribosomal RNA large subunit methyltransferase H (A4Y9F4; by sequence model)
- Shewanella sediminis (strain HAW-EB3): rlmH, Ribosomal RNA large subunit methyltransferase H (A8FZ15; by sequence model)
- Shewanella sp. (strain ANA-3): rlmH, Ribosomal RNA large subunit methyltransferase H (A0KTW2; by sequence model)
- Shewanella sp. (strain MR-4): rlmH, Ribosomal RNA large subunit methyltransferase H (Q0HLJ5; by sequence model)
- Shewanella sp. (strain MR-7): rlmH, Ribosomal RNA large subunit methyltransferase H (Q0HXU9; by sequence model)
- Shewanella sp. (strain W3-18-1): rlmH, Ribosomal RNA large subunit methyltransferase H (A1RGU0; by sequence model)
- Shewanella woodyi (strain ATCC 51908 / MS32): rlmH, Ribosomal RNA large subunit methyltransferase H (B1KDW5; by sequence model)
- Shigella boydii serotype 18 (strain CDC 3083-94 / BS512): rlmH, Ribosomal RNA large subunit methyltransferase H (B2TU82; by sequence model)
- Shigella boydii serotype 4 (strain Sb227): rlmH, Ribosomal RNA large subunit methyltransferase H (Q324Q7; by sequence model)
- Shigella dysenteriae serotype 1 (strain Sd197): rlmH, Ribosomal RNA large subunit methyltransferase H (Q32IU4; by sequence model)
- Shigella flexneri: rlmH, Ribosomal RNA large subunit methyltransferase H (P0A8J1; by sequence model)
- Shigella flexneri serotype 5b (strain 8401): rlmH, Ribosomal RNA large subunit methyltransferase H (Q0T6P6; by sequence model)
- Shigella sonnei (strain Ss046): rlmH, Ribosomal RNA large subunit methyltransferase H (Q3Z4F6; by sequence model)
- Shouchella clausii (strain KSM-K16) (Alkalihalobacillus clausii): rlmH, Ribosomal RNA large subunit methyltransferase H (Q5WAI7; by sequence model)
- Sinorhizobium fredii (strain NBRC 101917 / NGR234): rlmH, Ribosomal RNA large subunit methyltransferase H (C3M9Y4; by sequence model)
- Sinorhizobium medicae (strain WSM419) (Ensifer medicae): rlmH, Ribosomal RNA large subunit methyltransferase H (A6UDW1; by sequence model)
- Sodalis glossinidius (strain morsitans): rlmH, Ribosomal RNA large subunit methyltransferase H (Q2NUV2; by sequence model)
- Solibacter usitatus (strain Ellin6076): rlmH, Ribosomal RNA large subunit methyltransferase H (Q01UR1; by sequence model)
- Solidesulfovibrio magneticus (strain ATCC 700980 / DSM 13731 / RS-1) (Desulfovibrio magneticus): rlmH, Ribosomal RNA large subunit methyltransferase H (C4XSX5; by sequence model)
- Sorangium cellulosum (strain So ce56) (Polyangium cellulosum (strain So ce56)): rlmH, Ribosomal RNA large subunit methyltransferase H (A9GVS4; by sequence model)
- Sphingopyxis alaskensis (strain DSM 13593 / LMG 18877 / RB2256) (Sphingomonas alaskensis): rlmH, Ribosomal RNA large subunit methyltransferase H (Q1GVM5; by sequence model)
- Staphylococcus aureus: rlmH, Ribosomal RNA large subunit methyltransferase H (P0C1V0; by sequence model)
- Staphylococcus aureus (strain COL): rlmH, Ribosomal RNA large subunit methyltransferase H (P0C949; by sequence model)
- Staphylococcus aureus (strain JH1): rlmH, Ribosomal RNA large subunit methyltransferase H (A6TXH4; by sequence model)
- Staphylococcus aureus (strain JH9): rlmH, Ribosomal RNA large subunit methyltransferase H (A5INR5; by sequence model)
- Staphylococcus aureus (strain MRSA252): rlmH, Ribosomal RNA large subunit methyltransferase H (Q6GKS1; by sequence model)
- Staphylococcus aureus (strain MSSA476): rlmH, Ribosomal RNA large subunit methyltransferase H (Q6GD66; by sequence model)
- Staphylococcus aureus (strain MW2): rlmH, Ribosomal RNA large subunit methyltransferase H (Q8NYX2; by sequence model)
- Staphylococcus aureus (strain Mu3 / ATCC 700698): rlmH, Ribosomal RNA large subunit methyltransferase H (A7WWR5; by sequence model)
- Staphylococcus aureus (strain Mu50 / ATCC 700699): rlmH, Ribosomal RNA large subunit methyltransferase H (P0A0N6; by sequence model)
- Staphylococcus aureus (strain N315): rlmH, Ribosomal RNA large subunit methyltransferase H (P0A0N7; by sequence model)
- Staphylococcus aureus (strain NCTC 8325 / PS 47): rlmH, Ribosomal RNA large subunit methyltransferase H (Q2G252; by sequence model)
- Staphylococcus aureus (strain Newman): rlmH, Ribosomal RNA large subunit methyltransferase H (A6QD63; by sequence model)
- Staphylococcus aureus (strain USA300 / TCH1516): rlmH, Ribosomal RNA large subunit methyltransferase H (A8YYU7; by sequence model)
- Staphylococcus aureus (strain USA300): rlmH, Ribosomal RNA large subunit methyltransferase H (Q2FKN2; by sequence model)
- Staphylococcus aureus (strain bovine RF122 / ET3-1): rlmH, Ribosomal RNA large subunit methyltransferase H (Q2YUP7; by sequence model)
- Staphylococcus carnosus (strain TM300): rlmH, Ribosomal RNA large subunit methyltransferase H (B9DID6; by sequence model)
- Staphylococcus epidermidis (strain ATCC 12228 / FDA PCI 1200): rlmH, Ribosomal RNA large subunit methyltransferase H (Q8CU83; by sequence model)
- Staphylococcus epidermidis (strain ATCC 35984 / DSM 28319 / BCRC 17069 / CCUG 31568 / BM 3577 / RP62A): rlmH, Ribosomal RNA large subunit methyltransferase H (Q5HK23; by sequence model)
- Staphylococcus haemolyticus (strain JCSC1435): rlmH, Ribosomal RNA large subunit methyltransferase H (Q4LAJ3; by sequence model)
- Staphylococcus hominis: rlmH, Ribosomal RNA large subunit methyltransferase H (Q8VUW1; by sequence model)
- Staphylococcus saprophyticus subsp. saprophyticus (strain ATCC 15305 / DSM 20229 / NCIMB 8711 / NCTC 7292 / S-41): rlmH, Ribosomal RNA large subunit methyltransferase H (Q4A155; by sequence model)
- Stenotrophomonas maltophilia (strain K279a): rlmH, Ribosomal RNA large subunit methyltransferase H (B2FPR2; by sequence model)
- Stenotrophomonas maltophilia (strain R551-3): rlmH, Ribosomal RNA large subunit methyltransferase H (B4SRE2; by sequence model)
- Streptococcus agalactiae serotype III (strain NEM316): rlmH, Ribosomal RNA large subunit methyltransferase H (P67522; by sequence model)
- Streptococcus agalactiae serotype Ia (strain ATCC 27591 / A909 / CDC SS700): rlmH, Ribosomal RNA large subunit methyltransferase H (Q3JYD2; by sequence model)
- Streptococcus agalactiae serotype V (strain ATCC BAA-611 / 2603 V/R): rlmH, Ribosomal RNA large subunit methyltransferase H (P67523; by sequence model)
- Streptococcus equi subsp. equi (strain 4047): rlmH, Ribosomal RNA large subunit methyltransferase H (C0MBH4; by sequence model)
- Streptococcus equi subsp. zooepidemicus (strain H70): rlmH, Ribosomal RNA large subunit methyltransferase H (C0MGS7; by sequence model)
- Streptococcus equi subsp. zooepidemicus (strain MGCS10565): rlmH, Ribosomal RNA large subunit methyltransferase H (B4U126; by sequence model)
- Streptococcus gordonii (strain Challis / ATCC 35105 / BCRC 15272 / CH1 / DL1 / V288): rlmH, Ribosomal RNA large subunit methyltransferase H (A8B011; by sequence model)
- Streptococcus mutans serotype c (strain ATCC 700610 / UA159): rlmH, Ribosomal RNA large subunit methyltransferase H (Q8DRQ7; by sequence model)
- Streptococcus pneumoniae (strain 70585): rlmH, Ribosomal RNA large subunit methyltransferase H (C1CBL5; by sequence model)
- Streptococcus pneumoniae (strain ATCC 700669 / Spain 23F-1): rlmH, Ribosomal RNA large subunit methyltransferase H (B8ZQC9; by sequence model)
- Streptococcus pneumoniae (strain ATCC BAA-255 / R6): rlmH, Ribosomal RNA large subunit methyltransferase H (P0A4S4; by sequence model)
- Streptococcus pneumoniae (strain CGSP14): rlmH, Ribosomal RNA large subunit methyltransferase H (B2INZ9; by sequence model)
- Streptococcus pneumoniae (strain JJA): rlmH, Ribosomal RNA large subunit methyltransferase H (C1CHN8; by sequence model)
- Streptococcus pneumoniae (strain P1031): rlmH, Ribosomal RNA large subunit methyltransferase H (C1CNL1; by sequence model)
- Streptococcus pneumoniae (strain Taiwan19F-14): rlmH, Ribosomal RNA large subunit methyltransferase H (C1CUF5; by sequence model)
- Streptococcus pneumoniae serotype 19F (strain G54): rlmH, Ribosomal RNA large subunit methyltransferase H (B5E466; by sequence model)
- Streptococcus pneumoniae serotype 2 (strain D39 / NCTC 7466): rlmH, Ribosomal RNA large subunit methyltransferase H (Q04HU2; by sequence model)
- Streptococcus pneumoniae serotype 4 (strain ATCC BAA-334 / TIGR4): rlmH, Ribosomal RNA large subunit methyltransferase H (P0A4S3; by sequence model)
- Streptococcus pyogenes serotype M1: rlmH, Ribosomal RNA large subunit methyltransferase H (Q99XH0; by sequence model)
- Streptococcus pyogenes serotype M12 (strain MGAS2096): rlmH, Ribosomal RNA large subunit methyltransferase H (Q1J963; by sequence model)
- Streptococcus pyogenes serotype M12 (strain MGAS9429): rlmH, Ribosomal RNA large subunit methyltransferase H (Q1JJB0; by sequence model)
- Streptococcus pyogenes serotype M18 (strain MGAS8232): rlmH, Ribosomal RNA large subunit methyltransferase H (Q8NYY7; by sequence model)
- Streptococcus pyogenes serotype M28 (strain MGAS6180): rlmH, Ribosomal RNA large subunit methyltransferase H (Q48QK3; by sequence model)
- Streptococcus pyogenes serotype M3 (strain ATCC BAA-595 / MGAS315): rlmH, Ribosomal RNA large subunit methyltransferase H (P0DF08; by sequence model)
- Streptococcus pyogenes serotype M3 (strain SSI-1): rlmH, Ribosomal RNA large subunit methyltransferase H (P0DF09; by sequence model)
- Streptococcus pyogenes serotype M4 (strain MGAS10750): rlmH, Ribosomal RNA large subunit methyltransferase H (Q1J434; by sequence model)
- Streptococcus pyogenes serotype M49 (strain NZ131): rlmH, Ribosomal RNA large subunit methyltransferase H (B5XJC8; by sequence model)
- Streptococcus pyogenes serotype M5 (strain Manfredo): rlmH, Ribosomal RNA large subunit methyltransferase H (A2RH29; by sequence model)
- Streptococcus pyogenes serotype M6 (strain ATCC BAA-946 / MGAS10394): rlmH, Ribosomal RNA large subunit methyltransferase H (Q5X994; by sequence model)
- Streptococcus sanguinis (strain SK36): rlmH, Ribosomal RNA large subunit methyltransferase H (A3CRD3; by sequence model)
- Streptococcus suis (strain 05ZYH33): rlmH, Ribosomal RNA large subunit methyltransferase H (A4VYG8; by sequence model)
- Streptococcus thermophilus (strain ATCC BAA-250 / LMG 18311): rlmH, Ribosomal RNA large subunit methyltransferase H (Q5M229; by sequence model)
- Streptococcus thermophilus (strain ATCC BAA-491 / LMD-9): rlmH, Ribosomal RNA large subunit methyltransferase H (Q03I69; by sequence model)
- Streptococcus thermophilus (strain CNRZ 1066): rlmH, Ribosomal RNA large subunit methyltransferase H (Q5LXI0; by sequence model)
- Streptococcus uberis (strain ATCC BAA-854 / 0140J): rlmH, Ribosomal RNA large subunit methyltransferase H (B9DWF3; by sequence model)
- Stutzerimonas stutzeri (strain A1501) (Pseudomonas stutzeri): rlmH, Ribosomal RNA large subunit methyltransferase H (A4VR04; by sequence model)
- Sulfurimonas denitrificans (strain ATCC 33889 / DSM 1251) (Thiomicrospira denitrificans (strain ATCC 33889 / DSM 1251)): rlmH, Ribosomal RNA large subunit methyltransferase H (Q30RD1; by sequence model)
- Sulfurovum sp. (strain NBC37-1): rlmH, Ribosomal RNA large subunit methyltransferase H (A6Q9W7; by sequence model)
- Symbiobacterium thermophilum (strain DSM 24528 / JCM 14929 / IAM 14863 / T): rlmH, Ribosomal RNA large subunit methyltransferase H (Q67J66; by sequence model)
- Synechococcus sp. (strain CC9311): rlmH, Ribosomal RNA large subunit methyltransferase H (Q0I9R7; by sequence model)
- Synechococcus sp. (strain CC9605): rlmH, Ribosomal RNA large subunit methyltransferase H (Q3AKE4; by sequence model)
- Synechococcus sp. (strain CC9902): rlmH, Ribosomal RNA large subunit methyltransferase H (Q3AXE9; by sequence model)
- Synechococcus sp. (strain RCC307): rlmH, Ribosomal RNA large subunit methyltransferase H (A5GS43; by sequence model)
- Synechococcus sp. (strain WH7803): rlmH, Ribosomal RNA large subunit methyltransferase H (A5GKP6; by sequence model)
- Syntrophobacter fumaroxidans (strain DSM 10017 / MPOB): rlmH, Ribosomal RNA large subunit methyltransferase H (A0LI59; by sequence model)
- Syntrophomonas wolfei subsp. wolfei (strain DSM 2245B / Goettingen): rlmH, Ribosomal RNA large subunit methyltransferase H (Q0AU48; by sequence model)
- Syntrophotalea carbinolica (strain DSM 2380 / NBRC 103641 / GraBd1) (Pelobacter carbinolicus): rlmH, Ribosomal RNA large subunit methyltransferase H (Q3A1E3; by sequence model)
- Teredinibacter turnerae (strain ATCC 39867 / T7901): rlmH, Ribosomal RNA large subunit methyltransferase H (C5BNN2; by sequence model)
- Thermoanaerobacter pseudethanolicus (strain ATCC 33223 / 39E) (Clostridium thermohydrosulfuricum): rlmH1, Ribosomal RNA large subunit methyltransferase H 1 (B0KB08; by sequence model); rlmH2, Ribosomal RNA large subunit methyltransferase H 2 (B0KB09; by sequence model)
- Thermoanaerobacter sp. (strain X514): rlmH1, Ribosomal RNA large subunit methyltransferase H 1 (B0K568; by sequence model); rlmH2, Ribosomal RNA large subunit methyltransferase H 2 (B0K569; by sequence model)
- Thermodesulfovibrio yellowstonii (strain ATCC 51303 / DSM 11347 / YP87): rlmH, Ribosomal RNA large subunit methyltransferase H (B5YIF9; by sequence model)
- Thermosipho africanus (strain TCF52B): rlmH, Ribosomal RNA large subunit methyltransferase H (B7IFP5; by sequence model)
- Thermosipho melanesiensis (strain DSM 12029 / CIP 104789 / BI429): rlmH, Ribosomal RNA large subunit methyltransferase H (A6LJG1; by sequence model)
- Thermotoga maritima (strain ATCC 43589 / DSM 3109 / JCM 10099 / NBRC 100826 / MSB8): rlmH, Ribosomal RNA large subunit methyltransferase H (Q9WZU8; by sequence model)
- Thermotoga neapolitana (strain ATCC 49049 / DSM 4359 / NBRC 107923 / NS-E): rlmH, Ribosomal RNA large subunit methyltransferase H (B9KAC4; by sequence model)
- Thermotoga petrophila (strain ATCC BAA-488 / DSM 13995 / JCM 10881 / RKU-1): rlmH, Ribosomal RNA large subunit methyltransferase H (A5IIT9; by sequence model)
- Thermotoga sp. (strain RQ2): rlmH, Ribosomal RNA large subunit methyltransferase H (B1LCI7; by sequence model)
- Thermus thermophilus (strain ATCC 27634 / DSM 579 / HB8): rlmH, Ribosomal RNA large subunit methyltransferase H (Q5SLR5; by sequence model)
- Thermus thermophilus (strain ATCC BAA-163 / DSM 7039 / HB27): rlmH, Ribosomal RNA large subunit methyltransferase H (Q72GU0; by sequence model)
- Thioalkalivibrio sulfidiphilus (strain HL-EbGR7): rlmH, Ribosomal RNA large subunit methyltransferase H (B8GV07; by sequence model)
- Thiobacillus denitrificans (strain ATCC 25259 / T1): rlmH, Ribosomal RNA large subunit methyltransferase H (Q3SG64; by sequence model)
- Tolumonas auensis (strain DSM 9187 / NBRC 110442 / TA 4): rlmH, Ribosomal RNA large subunit methyltransferase H (C4LCB6; by sequence model)
- Trichlorobacter lovleyi (strain ATCC BAA-1151 / DSM 17278 / SZ) (Geobacter lovleyi): rlmH, Ribosomal RNA large subunit methyltransferase H (B3E3Q8; by sequence model)
- Ureaplasma parvum serovar 3 (strain ATCC 27815 / 27 / NCTC 11736): rlmH, Ribosomal RNA large subunit methyltransferase H (B1AIG8; by sequence model)
- Ureaplasma parvum serovar 3 (strain ATCC 700970): rlmH, Ribosomal RNA large subunit methyltransferase H (Q9PQW3; by sequence model)
- Ureaplasma urealyticum serovar 10 (strain ATCC 33699 / Western): rlmH, Ribosomal RNA large subunit methyltransferase H (B5ZAY6; by sequence model)
- Variovorax paradoxus (strain S110): rlmH, Ribosomal RNA large subunit methyltransferase H (C5CLQ6; by sequence model)
- Verminephrobacter eiseniae (strain EF01-2): rlmH, Ribosomal RNA large subunit methyltransferase H (A1WL60; by sequence model)
- Vibrio atlanticus (strain LGP32) (Vibrio splendidus (strain Mel32)): rlmH, Ribosomal RNA large subunit methyltransferase H (B7VKF3; by sequence model)
- Vibrio campbellii (strain ATCC BAA-1116): rlmH, Ribosomal RNA large subunit methyltransferase H (A7MY83; by sequence model)
- Vibrio cholerae serotype O1 (strain ATCC 39315 / El Tor Inaba N16961): rlmH, Ribosomal RNA large subunit methyltransferase H (Q9KTF1; by sequence model)
- Vibrio cholerae serotype O1 (strain ATCC 39541 / Classical Ogawa 395 / O395): rlmH, Ribosomal RNA large subunit methyltransferase H (A5F2Y7; by sequence model)
- Vibrio cholerae serotype O1 (strain M66-2): rlmH, Ribosomal RNA large subunit methyltransferase H (C3LTJ9; by sequence model)
- Vibrio parahaemolyticus serotype O3:K6 (strain RIMD 2210633): rlmH, Ribosomal RNA large subunit methyltransferase H (Q87RQ4; by sequence model)
- Vibrio vulnificus (strain CMCP6): rlmH, Ribosomal RNA large subunit methyltransferase H (Q8DFD8; by sequence model)
- Vibrio vulnificus (strain YJ016): rlmH, Ribosomal RNA large subunit methyltransferase H (Q7MN10; by sequence model)
- Wolinella succinogenes (strain ATCC 29543 / DSM 1740 / CCUG 13145 / JCM 31913 / LMG 7466 / NCTC 11488 / FDC 602W) (Vibrio succinogenes): rlmH, Ribosomal RNA large subunit methyltransferase H (Q7MST2; by sequence model)
- Xanthobacter versatilis: rlmH, Ribosomal RNA large subunit methyltransferase H (A7IH12; by sequence model)
- Xanthomonas campestris pv. campestris (strain 8004): rlmH, Ribosomal RNA large subunit methyltransferase H (Q4UWK2; by sequence model)
- Xanthomonas campestris pv. campestris (strain ATCC 33913 / DSM 3586 / NCPPB 528 / LMG 568 / P 25): rlmH, Ribosomal RNA large subunit methyltransferase H (Q8P7J8; by sequence model)
- Xanthomonas campestris pv. campestris (strain B100): rlmH, Ribosomal RNA large subunit methyltransferase H (B0RR12; by sequence model)
- Xanthomonas citri pv. citri (strain 306): rlmH, Ribosomal RNA large subunit methyltransferase H (Q8PIX0; by sequence model)
- Xanthomonas euvesicatoria pv. vesicatoria (strain 85-10) (Xanthomonas campestris pv. vesicatoria): rlmH, Ribosomal RNA large subunit methyltransferase H (Q3BRF1; by sequence model)
- Xanthomonas oryzae pv. oryzae (strain KACC10331 / KXO85): rlmH, Ribosomal RNA large subunit methyltransferase H (Q5GXJ5; by sequence model)
- Xanthomonas oryzae pv. oryzae (strain MAFF 311018): rlmH, Ribosomal RNA large subunit methyltransferase H (Q2P0N7; by sequence model)
- Xanthomonas oryzae pv. oryzae (strain PXO99A): rlmH, Ribosomal RNA large subunit methyltransferase H (B2SWG5; by sequence model)
- Xylella fastidiosa (strain 9a5c): rlmH, Ribosomal RNA large subunit methyltransferase H (Q9PGG4; by sequence model)
- Xylella fastidiosa (strain M12): rlmH, Ribosomal RNA large subunit methyltransferase H (B0U4I5; by sequence model)
- Xylella fastidiosa (strain M23): rlmH, Ribosomal RNA large subunit methyltransferase H (B2I8D4; by sequence model)
- Xylella fastidiosa (strain Temecula1 / ATCC 700964): rlmH, Ribosomal RNA large subunit methyltransferase H (Q87AV1; by sequence model)
- Yersinia enterocolitica serotype O:8 / biotype 1B (strain NCTC 13174 / 8081): rlmH, Ribosomal RNA large subunit methyltransferase H (A1JPW6; by sequence model)
- Yersinia pestis: rlmH, Ribosomal RNA large subunit methyltransferase H (Q8ZDG3; by sequence model)
- Yersinia pestis (strain Pestoides F): rlmH, Ribosomal RNA large subunit methyltransferase H (A4TP02; by sequence model)
- Yersinia pestis bv. Antiqua (strain Angola): rlmH, Ribosomal RNA large subunit methyltransferase H (A9R6Z5; by sequence model)
- Yersinia pestis bv. Antiqua (strain Antiqua): rlmH, Ribosomal RNA large subunit methyltransferase H (Q1C516; by sequence model)
- Yersinia pestis bv. Antiqua (strain Nepal516): rlmH, Ribosomal RNA large subunit methyltransferase H (Q1CKQ9; by sequence model)
- Yersinia pseudotuberculosis serotype I (strain IP32953): rlmH, Ribosomal RNA large subunit methyltransferase H (Q66DE8; by sequence model)
- Yersinia pseudotuberculosis serotype IB (strain PB1/+): rlmH, Ribosomal RNA large subunit methyltransferase H (B2K881; by sequence model)
- Yersinia pseudotuberculosis serotype O:1b (strain IP 31758): rlmH, Ribosomal RNA large subunit methyltransferase H (A7FKY2; by sequence model)
- Yersinia pseudotuberculosis serotype O:3 (strain YPIII): rlmH, Ribosomal RNA large subunit methyltransferase H (B1JGB0; by sequence model)
- Zymomonas mobilis subsp. mobilis (strain ATCC 31821 / ZM4 / CP4): rlmH, Ribosomal RNA large subunit methyltransferase H (Q5NLX2; by sequence model)

Literature: PMID:18755835, PMID:18755836
